Relations of Homo sapiens SEZ6 in Comparative Toxicogenomics Database, through Pathway Commons
Gene-to-gene relations here were derived automatically, often by joining two papers through a shared chemical. They need not mean that one gene acts on the other.

SEZ6 has its expression controlled by NOG [PMID 27188386].
SEZ6 is affected by 17beta-estradiol [PMID 17010207, 36828454]; 2,3,7,8-tetrachlorodibenzodioxine [PMID 21570461, 22574217]; Arsenic Trioxide [PMID 20458559]; N(alpha)-methyl-L-tryptophan [PMID 31054353]; N-methyl-4-phenylpyridinium [PMID 24810058]; Resveratrol [PMID 23557933]; aflatoxin B1 [PMID 27153756, 30157460]; arsenite(3-) [PMID 23974009]; belinostat [PMID 26272509, 27188386]; benzo[a]pyrene [PMID 27901495]; bis(2-ethylhexyl) phthalate [PMID 31163220]; bisphenol A [PMID 30816183, 31601247, 32145629, 34947998, 36828454]; dorsomorphin [PMID 27188386]; entinostat [PMID 26272509, 27188386]; mercury dibromide [PMID 26272509, 27188386]; methotrexate [PMID 24449571]; ozone [PMID 35430440]; p-chloromercuribenzoic acid [PMID 26272509, 27188386]; panobinostat [PMID 26272509, 27188386]; phenylmercury acetate [PMID 26272509, 27188386]; silicon dioxide [PMID 25895662]; trichostatin A [PMID 24935251, 26272509, 27188386]; tunicamycin [PMID 22378314]; valproic acid [PMID 24383497, 26272509, 27188386]; vorinostat [PMID 26272509, 27188386].
SEZ6 is affected by zearalenone [PMID 36828454].